Organism: Homo sapiens
Source: CORUM
Purification: two hybrid
Reference: PMID 19559479

Subunits (2):
- PBX2 (PBX homeobox 2): Pre-B-cell leukemia transcription factor 2
- TLX1 (T cell leukemia homeobox 1): T-cell leukemia homeobox protein 1

Complex: PBX2-TLX1 complex
The co-operation between TLX1 (HOX11) and MEIS proteins may have a significant role in T-cell leukemogenesis (PMID:19559479)
Synonyms: PBX2-HOX11 complex
Functions: regulation of transcription by RNA polymerase II
